5-Deoxy glucuronic acid (cpd16540) in ModelSEED biochemistry

formula C6H9O6, charge -1, mass 177.0; SMILES O=C[C@H](O)[C@@H](O)[C@H](O)CC(=O)[O-]; InChIKey HPITTXOWHLWIEK-IWGUZYHVSA-M

Synonyms: (3R,4S,5R)-3,4,5-trihydroxy-6-oxohexanoate; 5-Deoxy-D-glucuronate; 5-Deoxy-D-xylo-hexuronic acid; 5-deoxy-D-glucuronate; 5-deoxy-D-xylo-hexuronate

KEGG C16737; MetaCyc CPD-15127; ChEBI 58852

Consumed in:
- 5-Deoxy glucuronic acid <=> DKH (rxn12146, EC 5.3.1.-)
- H+ + 5-Deoxy glucuronic acid => H2O + DKDI (rxn12147, EC 3.7.1.-, 3.7.1.22)
- 5-Deoxy glucuronic acid <=> 5-Dehydro-2-deoxy-D-gluconate (rxn39904, EC 5.3.1.30)